Biosynthesis of gregatin A in Penicillium sp.

Organism: Penicillium sp. (NCBI taxon 5081)
Biosynthetic class: PKS
Locus: LC522971.1
Annotation: completeness unknown, quality questionable.

Compounds
- gregatin A: SMILES CC/C=C/C=C/C1(C(=O)C(=C(O1)OC)C(=O)/C=C/C)C; bioactivity: antifungal at 50.0 µg/mL, antibacterial at 25.0 µg/mL; database ids pubchem:101316768

Genes, in cluster order
- BCA42567.1 (514 aa, - strand): putative glucan synthesis regulatory protein
- grgA (BCA42568.1; 2473 aa, - strand): polyketide synthase GrgA. predicted role: biosynthetic; domain order PKS_KS(Iterative-KS) - PKS_AT - PKS_DH - cMT - PKS_KR - PKS_PP
- grgB (BCA42569.1; 351 aa, + strand): trans-acting enoylreductase GrgB. predicted role: biosynthetic, additional; domain order PKS_ER
- grgC (BCA42570.1; 404 aa, + strand): transcription factor GrgC
- grgD (BCA42571.1; 285 aa, - strand): O-methyltransferase GrgD
- grgE (BCA42572.1; 564 aa, + strand): major facilitator superfamily transporter GrgE. predicted role: transport
- grgF (BCA42573.1; 294 aa, + strand): alpha/beta hydrolase fold protein GrgF. predicted role: biosynthetic, additional; domains PF00561, Peptidase_S9, Abhydrolase_6
- grgG (BCA42574.1; 558 aa, - strand): cytochrome P450 monooxygenase GrgG. predicted role: biosynthetic, additional; domains p450
- BCA42575.1 (135 aa, + strand): putative stress responsive A/B barrel domain protein

References: PMID 32275405, doi:10.1016/0048-4059(77)90087-x